Curated chemical-gene interactions, Comparative Toxicogenomics Database
Organism: Xenopus laevis

The compound affects the localization of protein:
- GNAT1 (PMID 16249472)

Compound: latrunculin B (MeSH C037068)
